L-rhamnose degradation in Halalkalibacterium halodurans (strain ATCC BAA-125 / DSM 18197 / FERM 7344 / JCM 9153 / C-125) (Bacillus halodurans)

Class: Carbohydrate degradation

Sub-pathway: glycerone phosphate from L-rhamnose
Step 1 of 3: L-rhamnose isomerase, gene rhaA (BH1552), UniProt Q9KCL9, EC 5.3.1.14
  L-rhamnopyranose = L-rhamnulose [RHEA:23160]
  Cofactors: Mn(2+)
  Location: Cytoplasm
  Function: Catalyzes the interconversion of L-rhamnose and L-rhamnulose.
  Evidence for the pathway: by sequence model
Step 2 of 3: Rhamnulokinase, gene rhaB (BH1551), UniProt Q9KCM0, EC 2.7.1.5
  L-rhamnulose + ATP = L-rhamnulose 1-phosphate + ADP + H(+) [RHEA:20117]
  Cofactors: Mg(2+)
  Function: Involved in the catabolism of L-rhamnose (6-deoxy-L-mannose). Catalyzes the transfer of the gamma-phosphate group from ATP to the 1-hydroxyl group of L-rhamnulose to yield L-rhamnulose 1-phosphate.
  Evidence for the pathway: by sequence model
